Organism: Gallus gallus (Chicken)

Sub-pathway: L-arginine from L-ornithine and carbamoyl phosphate
Step 2 of 3: Argininosuccinate synthase, gene ASS1, UniProt Q5ZJ23, EC 6.3.4.5
  L-citrulline + L-aspartate + ATP = 2-(N(omega)-L-arginino)succinate + AMP + diphosphate + H(+) [RHEA:10932]
  Location: Cytoplasm, cytosol
  Function: One of the enzymes of the urea cycle, the metabolic pathway transforming neurotoxic amonia produced by protein catabolism into inocuous urea in the liver of ureotelic animals. Catalyzes the formation of arginosuccinate from aspartate, citrulline and ATP and together with ASL it is responsible for the biosynthesis of arginine in most body tissues.
  Evidence for the pathway: by similarity
Step 3 of 3: Argininosuccinate lyase, gene ASL2, UniProt P05083, EC 4.3.2.1
  2-(N(omega)-L-arginino)succinate = fumarate + L-arginine [RHEA:24020]

Pathway: L-arginine biosynthesis (amino-acid biosynthesis) in Gallus gallus (Chicken).
